Organism: Arabidopsis thaliana
Cofactors: Pyridoxal 5'-phosphate
EC: 2.6.1.5

Function:
Transaminase involved in tyrosine breakdown. Converts tyrosine to p-hydroxyphenylpyruvate. Can catalyze the reverse reaction, using L-glutamate in vitro. Can convert phenylalanine to phenylpyruvate and catalyze the reverse reaction in vitro.

Reactions catalysed:
L-Tyrosine + Oxoglutaric acid => 4-Hydroxyphenylpyruvic acid + L-Glutamic acid
L-Phenylalanine + Oxoglutaric acid <=> 2-Oxo-3-phenylpropanoic acid (Mixture oxo and keto) + L-Glutamic acid

Enzyme or complex: L-Tyrosine aminotransferase (Tyrosine aminotransferase, TAT, UniProt Q9LVY1)